MNXR172434: L-2-aminoadipate reductase

Reaction: S-Carboxymethyl-L-cysteinyl adenylate + diphosphate = ATP + S-carboxymethyl-L-cysteine
Not balanced or not checked.
Compounds:
- S-Carboxymethyl-L-cysteinyl adenylate (MNXM1099907; sabiorkM:30453)
- diphosphate (MNXM11; chebi:33019), HO7P2, charge -3, SMILES [H]OP(=O)([O-])OP(=O)([O-])[O-]
- ATP (MNXM3; chebi:30616), C10H12N5O13P3, charge -4, SMILES NC1=NC=NC2=C1N=CN2[C@@H]1O[C@H](COP(=O)([O-])OP(=O)([O-])OP(=O)([O-])[O-])[C@@H](O)[C@H]1O
- S-carboxymethyl-L-cysteine (MNXM727008; chebi:57662), C5H8NO4S, charge -1, SMILES [NH3+][C@@H](CSCC(=O)[O-])C(=O)[O-]
EC numbers: 1.2.1.95 (L-2-aminoadipate reductase)

The same reaction in each source database:
- SABIO-RK 14588: ATP + S-Carboxymethyl-L-cysteine = Diphosphate + S-Carboxymethyl-L-cysteinyl adenylate
